1,2-Diacylglycerol, yeast-specific (cpd15192) in ModelSEED biochemistry

formula C5H6O5R2, charge 0, mass 148.0

BiGG 12dgr_SC

Formed in:
- H2O + 0.01 Phosphatidylinositol-4,5-bisphosphate <=> Ins(1,4,5)P3 + 0.01 1,2-Diacylglycerol, yeast-specific (rxn09540)
- H2O + 0.01 Phosphatidate, yeast-specific <=> Phosphate + 0.01 1,2-Diacylglycerol, yeast-specific (rxn09551)
- 0.01 1-Phosphatidyl-myo-inositol + 0.01 mannose-inositol phosphorylceramide, ceramide-3 (26C) <=> 0.01 1,2-Diacylglycerol, yeast-specific + 0.01 mannose-(inositol-P)2-ceramide, ceramide-3 (26C), yeast-specific (rxn09588)
- 0.01 1-Phosphatidyl-myo-inositol + 0.01 mannose-inositol phosphorylceramide, ceramide-3 (24C), yeast-specific <=> 0.01 1,2-Diacylglycerol, yeast-specific + 0.01 mannose-(inositol-P)2-ceramide, ceramide-3 (24C), yeast-specific (rxn09589)
- 0.01 1-Phosphatidyl-myo-inositol + 0.01 mannose-inositol phosphorylceramide, ceramide-2 (26C), yeast-specific <=> 0.01 1,2-Diacylglycerol, yeast-specific + 0.01 mannose-(inositol-P)2-ceramide, ceramide-2 (26C), yeast-specific (rxn09590)
- 0.01 1-Phosphatidyl-myo-inositol + 0.01 mannose-inositol phosphorylceramide, ceramide-2 (24C), yeast-specific <=> 0.01 1,2-Diacylglycerol, yeast-specific + 0.01 mannose-(inositol-P)2-ceramide, ceramide-2 (24C), yeast-specific (rxn09591)
- 0.01 1-Phosphatidyl-myo-inositol + 0.01 mannose-inositol phosphorylceramide, ceramide-1 (26C), yeast-specific <=> 0.01 1,2-Diacylglycerol, yeast-specific + 0.01 mannose-(inositol-P)2-ceramide, ceramide-1 (26C), yeast-specific (rxn09592)
- 0.01 1-Phosphatidyl-myo-inositol + 0.01 mannose-inositol phosphorylceramide, ceramide-1 (24C), yeast-specific <=> 0.01 1,2-Diacylglycerol, yeast-specific + 0.01 mannose-(inositol-P)2-ceramide, ceramide-1 (24C), yeast-specific (rxn09593)
- 0.01 1-Phosphatidyl-myo-inositol + Ceramide-3 Phytosphingosine:n-C26:0OH) <=> 0.01 1,2-Diacylglycerol, yeast-specific + 0.01 Inositol phosphorylceramide, ceramide-3 (26C), yeast-specific (rxn09594)
- 0.01 1-Phosphatidyl-myo-inositol + Ceramide-3 Phytosphingosine:n-C24:0OH) <=> 0.01 1,2-Diacylglycerol, yeast-specific + 0.01 Inositol phosphorylceramide, ceramide-3 (24C), yeast-specific (rxn09595)
- 0.01 1-Phosphatidyl-myo-inositol + Ceramide-2 Phytosphingosine:n-C26:0) <=> 0.01 1,2-Diacylglycerol, yeast-specific + 0.01 Inositol phosphorylceramide, ceramide-2 (26C), yeast-specific (rxn09596)
- 0.01 1-Phosphatidyl-myo-inositol + Ceramide-2 Phytosphingosine:n-C24:0) <=> 0.01 1,2-Diacylglycerol, yeast-specific + 0.01 Inositol phosphorylceramide, ceramide-2 (24C), yeast-specific (rxn09597)
- 0.01 1-Phosphatidyl-myo-inositol + Ceramide-1 Sphinganine:n-C26:0) <=> 0.01 1,2-Diacylglycerol, yeast-specific + 0.01 Inositol phosphorylceramide, ceramide-1 (26C), yeast-specific (rxn09598)
- 0.01 1-Phosphatidyl-myo-inositol + Ceramide-1 Sphinganine:n-C24:0) <=> 0.01 1,2-Diacylglycerol, yeast-specific + 0.01 Inositol phosphorylceramide, ceramide-1 (24C), yeast-specific (rxn09599)
- H2O + 0.01 Triglyceride <=> 0.27 Palmitate + 0.05 ocdca + 0.02 Decanoate + 0.06 ddca + 0.1 Myristic acid + 0.01 1,2-Diacylglycerol, yeast-specific + 0.17 hexadecenoate + 0.24 octadecenoate + 0.09 octadecadienoate (n-C18:2) (rxn13401)
Consumed in:
- 0.27 Palmitoyl-CoA + 0.05 strcoa + 0.06 Lauroyl-CoA + 0.1 Myristoyl-CoA + 0.02 Decanoyl-CoA + 0.01 1,2-Diacylglycerol, yeast-specific + 0.17 Hexadecenoyl-CoA + 0.09 Octadecynoyl-CoA + 0.24 Octadecenoyl-CoA <=> CoA + 0.01 Triglyceride (rxn09491)
- CDPethanolamine + 0.01 1,2-Diacylglycerol, yeast-specific <=> CMP + 0.01 Phosphatidylethanolamine (rxn09549)
- CDPcholine + 0.01 1,2-Diacylglycerol, yeast-specific <=> CMP + 0.01 Lecithin (rxn09552)
- Lecithin + 1,2-Diacylglycerol, yeast-specific <=> Triglyceride + 1-Acyl-sn-glycerol-3-phosphocholine, yeast-specific (rxn13375)